Pathway: L-valine biosynthesis
Organism: Psychrobacter arcticus (strain DSM 17307 / VKM B-2377 / 273-4)

Class: Amino-acid biosynthesis

Sub-pathway: L-valine from pyruvate
Step 2 of 4: Ketol-acid reductoisomerase (NADP(+)), gene ilvC (Psyc_0529), UniProt Q4FUB6, EC 1.1.1.86
  (2R)-2,3-dihydroxy-3-methylbutanoate + NADP(+) = (2S)-2-acetolactate + NADPH + H(+) [RHEA:22068]
  (2R,3R)-2,3-dihydroxy-3-methylpentanoate + NADP(+) = (S)-2-ethyl-2-hydroxy-3-oxobutanoate + NADPH + H(+) [RHEA:13493]
  Cofactors: Mg(2+)
  Evidence for the pathway: by sequence model
Step 3 of 4: Dihydroxy-acid dehydratase, gene ilvD (Psyc_1304), UniProt Q4FS54, EC 4.2.1.9
  (2R)-2,3-dihydroxy-3-methylbutanoate => 3-methyl-2-oxobutanoate + H2O [RHEA:24809]
  (2R,3R)-2,3-dihydroxy-3-methylpentanoate => (S)-3-methyl-2-oxopentanoate + H2O [RHEA:27694]
  Cofactors: [2Fe-2S] cluster, Mg(2+)
  Evidence for the pathway: by sequence model
